Curated chemical-gene interactions, Comparative Toxicogenomics Database (part 2 of 8)
Organism: Homo sapiens

- [Sodium Chloride co-treated with the compound] results in decreased expression of and affects the localization of CLIC1 protein (PMID 38598786)
- [the compound co-treated with Furaldehyde] results in decreased expression of and affects the localization of CLIC3 protein (PMID 38598786)
- [Sodium Chloride co-treated with the compound] results in decreased expression of and affects the localization of CLIC3 protein (PMID 38598786)
- [Sodium Chloride co-treated with the compound] results in decreased expression of and affects the localization of CLIC4 protein (PMID 38598786)
- [the compound co-treated with Furaldehyde] results in increased expression of and affects the localization of CLINT1 protein (PMID 38598786)
- [Sodium Chloride co-treated with the compound] results in increased expression of and affects the localization of CLINT1 protein (PMID 38598786)
- [Furaldehyde co-treated with the compound] results in decreased expression of CLIP1 protein (PMID 38598786)
- [Sodium Chloride co-treated with the compound] results in decreased expression of and affects the localization of CLIP1 protein (PMID 38598786)
- [Sodium Chloride co-treated with the compound] results in decreased expression of CLIP1 protein (PMID 38598786)
- [the compound co-treated with Furaldehyde] results in increased expression of and affects the localization of CLTB protein (PMID 38598786)
- [Sodium Chloride co-treated with the compound] results in decreased expression of CLTB protein (PMID 38598786)
- [Sodium Chloride co-treated with the compound] results in increased expression of and affects the localization of CLTB protein (PMID 38598786)
- [Furaldehyde co-treated with the compound] results in decreased expression of CLTC protein (PMID 38598786)
- [Sodium Chloride co-treated with the compound] results in decreased expression of and affects the localization of CLTC protein (PMID 38598786)
- [Sodium Chloride co-treated with the compound] results in decreased expression of and affects the localization of CMPK1 protein (PMID 38598786)
- [Sodium Chloride co-treated with the compound] results in decreased expression of CMPK1 protein (PMID 38598786)
- [Sodium Chloride co-treated with the compound] results in increased expression of and affects the localization of CNBP protein (PMID 38598786)
- [Sodium Chloride co-treated with the compound] results in decreased expression of and affects the localization of CNDP2 protein (PMID 38598786)
- [Sodium Chloride co-treated with the compound] results in decreased expression of CNDP2 protein (PMID 38598786)
- [the compound co-treated with Furaldehyde] results in decreased expression of and affects the localization of COL17A1 protein (PMID 38598786)
- [Sodium Chloride co-treated with the compound] results in decreased expression of COL17A1 protein (PMID 38598786)
- [Sodium Chloride co-treated with the compound] results in increased expression of and affects the localization of COL17A1 protein (PMID 38598786)
- [Sodium Chloride co-treated with the compound] results in increased expression of COMT protein (PMID 38598786)
- [Furaldehyde co-treated with the compound] results in decreased expression of COPA protein (PMID 38598786)
- [Sodium Chloride co-treated with the compound] results in decreased expression of and affects the localization of COPA protein (PMID 38598786)
- [Sodium Chloride co-treated with the compound] results in increased expression of COPA protein (PMID 38598786)
- [Furaldehyde co-treated with the compound] results in decreased expression of COPB1 protein (PMID 38598786)
- [Sodium Chloride co-treated with the compound] results in decreased expression of and affects the localization of COPB1 protein (PMID 38598786)
- [Furaldehyde co-treated with the compound] results in decreased expression of COPB2 protein (PMID 38598786)
- [Sodium Chloride co-treated with the compound] results in decreased expression of and affects the localization of COPB2 protein (PMID 38598786)
- [Furaldehyde co-treated with the compound] results in decreased expression of COPG1 protein (PMID 38598786)
- [Sodium Chloride co-treated with the compound] results in decreased expression of and affects the localization of COPG1 protein (PMID 38598786)
- [Sodium Chloride co-treated with the compound] results in increased expression of COPG1 protein (PMID 38598786)
- [the compound co-treated with Furaldehyde] results in increased expression of and affects the localization of COPS4 protein (PMID 38598786)
- [Sodium Chloride co-treated with the compound] results in decreased expression of COPS4 protein (PMID 38598786)
- [the compound co-treated with Furaldehyde] results in increased expression of and affects the localization of CORO1C protein (PMID 38598786)
- [Sodium Chloride co-treated with the compound] results in decreased expression of and affects the localization of CORO1C protein (PMID 38598786)
- [Sodium Chloride co-treated with the compound] results in decreased expression of COTL1 protein (PMID 38598786)
- [the compound co-treated with Furaldehyde] results in decreased expression of and affects the localization of CPNE1 protein (PMID 38598786)
- [Sodium Chloride co-treated with the compound] results in increased expression of and affects the localization of CPNE1 protein (PMID 38598786)
- [Furaldehyde co-treated with the compound] results in decreased expression of CPNE3 protein (PMID 38598786)
- [Sodium Chloride co-treated with the compound] results in decreased expression of CPNE3 protein (PMID 38598786)
- [Sodium Chloride co-treated with the compound] results in increased expression of and affects the localization of CPNE3 protein (PMID 38598786)
- [Sodium Chloride co-treated with the compound] results in decreased expression of CPSF6 protein (PMID 38598786)
- [Sodium Chloride co-treated with the compound] results in increased expression of and affects the localization of CPSF6 protein (PMID 38598786)
- [Sodium Chloride co-treated with the compound] results in decreased expression of and affects the localization of CRABP2 protein (PMID 38598786)
- [Sodium Chloride co-treated with the compound] results in decreased expression of CRABP2 protein (PMID 38598786)
- [the compound co-treated with Furaldehyde] results in increased expression of and affects the localization of CRYAB protein (PMID 38598786)
- [Sodium Chloride co-treated with the compound] results in increased expression of and affects the localization of CRYAB protein (PMID 38598786)
- [the compound co-treated with Furaldehyde] results in decreased expression of and affects the localization of CRYBG1 protein (PMID 38598786)
- [Sodium Chloride co-treated with the compound] results in decreased expression of and affects the localization of CRYBG1 protein (PMID 38598786)
- [Sodium Chloride co-treated with the compound] results in increased expression of CRYBG1 protein (PMID 38598786)
- [Sodium Chloride co-treated with the compound] results in decreased expression of and affects the localization of CRYBG2 protein (PMID 38598786)
- [Sodium Chloride co-treated with the compound] results in increased expression of CRYBG2 protein (PMID 38598786)
- [Furaldehyde co-treated with the compound] results in increased expression of CRYZ protein (PMID 38598786)
- [the compound co-treated with Furaldehyde] results in increased expression of and affects the localization of CS protein (PMID 38598786)
- [Sodium Chloride co-treated with the compound] results in decreased expression of and affects the localization of CS protein (PMID 38598786)
- [Furaldehyde co-treated with the compound] results in decreased expression of CSE1L protein (PMID 38598786)
- [Sodium Chloride co-treated with the compound] results in decreased expression of and affects the localization of CSE1L protein (PMID 38598786)
- [Sodium Chloride co-treated with the compound] results in increased expression of and affects the localization of CSNK1A1L protein (PMID 38598786)
- [Sodium Chloride co-treated with the compound] results in increased expression of and affects the localization of CSNK1D protein (PMID 38598786)
- [the compound co-treated with Furaldehyde] results in decreased expression of and affects the localization of CSRP1 protein (PMID 38598786)
- [Sodium Chloride co-treated with the compound] results in decreased expression of CSTA protein (PMID 38598786)
- [Sodium Chloride co-treated with the compound] results in decreased expression of and affects the localization of CSTB protein (PMID 38598786)
- [Sodium Chloride co-treated with the compound] results in decreased expression of CSTB protein (PMID 38598786)
- [Furaldehyde co-treated with the compound] results in decreased expression of CTNNA2 protein (PMID 38598786)
- [Sodium Chloride co-treated with the compound] results in decreased expression of CTNNA2 protein (PMID 38598786)
- [Sodium Chloride co-treated with the compound] results in increased expression of and affects the localization of CTNNA2 protein (PMID 38598786)
- [Furaldehyde co-treated with the compound] results in decreased expression of CTNNB1 protein (PMID 38598786)
- [the compound co-treated with Furaldehyde] results in increased expression of and affects the localization of CTNNB1 protein (PMID 38598786)
- [Sodium Chloride co-treated with the compound] results in decreased expression of CTNNB1 protein (PMID 38598786)
- [Sodium Chloride co-treated with the compound] results in increased expression of and affects the localization of CTNNB1 protein (PMID 38598786)
- [Furaldehyde co-treated with the compound] results in decreased expression of CTNND1 protein (PMID 38598786)
- [Furaldehyde co-treated with the compound] results in increased expression of CTSB protein (PMID 38598786)
- [the compound co-treated with Furaldehyde] results in increased expression of and affects the localization of CTSB protein (PMID 38598786)
- [Sodium Chloride co-treated with the compound] results in decreased expression of CTSB protein (PMID 38598786)
- [Furaldehyde co-treated with the compound] results in decreased expression of CTTN protein (PMID 38598786)
- [Sodium Chloride co-treated with the compound] results in decreased expression of CTTN protein (PMID 38598786)
- [the compound co-treated with Furaldehyde] results in decreased expression of and affects the localization of CYB5R1 protein (PMID 38598786)
- [Sodium Chloride co-treated with the compound] results in decreased expression of and affects the localization of CYB5R1 protein (PMID 38598786)
- [Sodium Chloride co-treated with the compound] results in increased expression of CYB5R1 protein (PMID 38598786)
- [Furaldehyde co-treated with the compound] results in decreased expression of CYFIP1 protein (PMID 38598786)
- [Sodium Chloride co-treated with the compound] results in increased expression of and affects the localization of DAAM1 protein (PMID 38598786)
- [the compound co-treated with Furaldehyde] results in decreased expression of and affects the localization of DARS1 protein (PMID 38598786)
- [Sodium Chloride co-treated with the compound] results in decreased expression of and affects the localization of DARS1 protein (PMID 38598786)
- [Sodium Chloride co-treated with the compound] results in increased expression of and affects the localization of DAZAP1 protein (PMID 38598786)
- [Furaldehyde co-treated with the compound] results in decreased expression of DCTN1 protein (PMID 38598786)
- [the compound co-treated with Furaldehyde] results in increased expression of and affects the localization of DCTN1 protein (PMID 38598786)
- [Sodium Chloride co-treated with the compound] results in increased expression of and affects the localization of DCTN1 protein (PMID 38598786)
- [Sodium Chloride co-treated with the compound] results in decreased expression of DCTN2 protein (PMID 38598786)
- [Sodium Chloride co-treated with the compound] results in increased expression of and affects the localization of DDI2 protein (PMID 38598786)
- [Sodium Chloride co-treated with the compound] results in decreased expression of and affects the localization of DDX19A protein (PMID 38598786)
- [the compound co-treated with Furaldehyde] results in increased expression of and affects the localization of DDX21 protein (PMID 38598786)
- [Sodium Chloride co-treated with the compound] results in decreased expression of and affects the localization of DDX21 protein (PMID 38598786)
- [the compound co-treated with Furaldehyde] results in decreased expression of and affects the localization of DDX3X protein (PMID 38598786)
- [Sodium Chloride co-treated with the compound] results in increased expression of and affects the localization of DDX6 protein (PMID 38598786)
- [Furaldehyde co-treated with the compound] results in decreased expression of DDX60 protein (PMID 38598786)
- [the compound co-treated with Furaldehyde] results in decreased expression of and affects the localization of DDX60 protein (PMID 38598786)
- [Sodium Chloride co-treated with the compound] results in decreased expression of and affects the localization of DDX60 protein (PMID 38598786)
- [Sodium Chloride co-treated with the compound] results in decreased expression of DDX60 protein (PMID 38598786)
- [Furaldehyde co-treated with the compound] results in decreased expression of DGKA protein (PMID 38598786)
- [Sodium Chloride co-treated with the compound] results in increased expression of and affects the localization of DGKA protein (PMID 38598786)
- [Furaldehyde co-treated with the compound] results in decreased expression of DHX9 protein (PMID 38598786)
- [the compound co-treated with Furaldehyde] results in increased expression of and affects the localization of DHX9 protein (PMID 38598786)
- [Sodium Chloride co-treated with the compound] results in increased expression of and affects the localization of DHX9 protein (PMID 38598786)
- [Sodium Chloride co-treated with the compound] results in increased expression of and affects the localization of DIABLO protein (PMID 38598786)
- [Furaldehyde co-treated with the compound] results in increased expression of DLAT protein (PMID 38598786)
- [Sodium Chloride co-treated with the compound] results in increased expression of DLAT protein (PMID 38598786)
- [Sodium Chloride co-treated with the compound] results in increased expression of DLD protein (PMID 38598786)
- [Sodium Chloride co-treated with the compound] results in increased expression of and affects the localization of DLG1 protein (PMID 38598786)
- [Sodium Chloride co-treated with the compound] results in decreased expression of DMKN protein (PMID 38598786)
- [Sodium Chloride co-treated with the compound] results in decreased expression of and affects the localization of DNAJA1 protein (PMID 38598786)
- [Sodium Chloride co-treated with the compound] results in decreased expression of and affects the localization of DNAJB1 protein (PMID 38598786)
- [Sodium Chloride co-treated with the compound] results in increased expression of and affects the localization of DNAJB2 protein (PMID 38598786)
- [Sodium Chloride co-treated with the compound] results in increased expression of and affects the localization of DNAJC5 protein (PMID 38598786)
- [Furaldehyde co-treated with the compound] results in decreased expression of DNAJC7 protein (PMID 38598786)
- [Sodium Chloride co-treated with the compound] results in decreased expression of and affects the localization of DNAJC7 protein (PMID 38598786)
- [Furaldehyde co-treated with the compound] results in decreased expression of DNM2 protein (PMID 38598786)
- [Sodium Chloride co-treated with the compound] results in decreased expression of and affects the localization of DNM2 protein (PMID 38598786)
- [the compound co-treated with Furaldehyde] results in increased expression of and affects the localization of DPP3 protein (PMID 38598786)
- [Sodium Chloride co-treated with the compound] results in decreased expression of and affects the localization of DPP3 protein (PMID 38598786)
- [Sodium Chloride co-treated with the compound] results in decreased expression of DPP3 protein (PMID 38598786)
- [the compound co-treated with Furaldehyde] results in decreased expression of and affects the localization of DPYSL2 protein (PMID 38598786)
- [Sodium Chloride co-treated with the compound] results in increased expression of and affects the localization of DPYSL2 protein (PMID 38598786)
- [Furaldehyde co-treated with the compound] results in increased expression of DSC2 protein (PMID 38598786)
- [the compound co-treated with Furaldehyde] results in decreased expression of and affects the localization of DSC2 protein (PMID 38598786)
- [Sodium Chloride co-treated with the compound] results in decreased expression of and affects the localization of DSC2 protein (PMID 38598786)
- [Sodium Chloride co-treated with the compound] results in decreased expression of DSC2 protein (PMID 38598786)
- [the compound co-treated with Furaldehyde] results in decreased expression of and affects the localization of DSC3 protein (PMID 38598786)
- [the compound co-treated with Furaldehyde] results in decreased expression of and affects the localization of DSG1 protein (PMID 38598786)
- [Sodium Chloride co-treated with the compound] results in decreased expression of and affects the localization of DSG1 protein (PMID 38598786)
- [Sodium Chloride co-treated with the compound] results in decreased expression of DSG1 protein (PMID 38598786)
- [the compound co-treated with Furaldehyde] results in decreased expression of and affects the localization of DSG2 protein (PMID 38598786)
- [Sodium Chloride co-treated with the compound] results in decreased expression of DSG2 protein (PMID 38598786)
- [Sodium Chloride co-treated with the compound] results in increased expression of and affects the localization of DSG2 protein (PMID 38598786)
- [Furaldehyde co-treated with the compound] results in increased expression of DSG3 protein (PMID 38598786)
- [the compound co-treated with Furaldehyde] results in decreased expression of and affects the localization of DSG3 protein (PMID 38598786)
- [Sodium Chloride co-treated with the compound] results in decreased expression of and affects the localization of DSG3 protein (PMID 38598786)
- [Sodium Chloride co-treated with the compound] results in decreased expression of DSG3 protein (PMID 38598786)
- [the compound co-treated with Furaldehyde] results in decreased expression of and affects the localization of DSP protein (PMID 38598786)
- [Sodium Chloride co-treated with the compound] results in decreased expression of and affects the localization of DSP protein (PMID 38598786)
- [Sodium Chloride co-treated with the compound] results in increased expression of DSP protein (PMID 38598786)
- [the compound co-treated with Furaldehyde] results in decreased expression of and affects the localization of DST protein (PMID 38598786)
- [the compound co-treated with Furaldehyde] results in decreased expression of and affects the localization of DSTN protein (PMID 38598786)
- [Sodium Chloride co-treated with the compound] results in decreased expression of and affects the localization of DSTN protein (PMID 38598786)
- [Sodium Chloride co-treated with the compound] results in increased expression of DSTN protein (PMID 38598786)
- [Sodium Chloride co-treated with the compound] results in decreased expression of DUOX1 protein (PMID 38598786)
- [Furaldehyde co-treated with the compound] results in decreased expression of DYNC1H1 protein (PMID 38598786)
- [Sodium Chloride co-treated with the compound] results in decreased expression of and affects the localization of DYNC1H1 protein (PMID 38598786)
- [Sodium Chloride co-treated with the compound] results in decreased expression of and affects the localization of DYNC1LI2 protein (PMID 38598786)
- [the compound co-treated with Furaldehyde] results in decreased expression of and affects the localization of DYNLL1 protein (PMID 38598786)
- [Sodium Chloride co-treated with the compound] results in decreased expression of and affects the localization of DYNLL1 protein (PMID 38598786)
- [Furaldehyde co-treated with the compound] results in increased expression of ECH1 protein (PMID 38598786)
- [Sodium Chloride co-treated with the compound] results in increased expression of ECH1 protein (PMID 38598786)
- [Sodium Chloride co-treated with the compound] results in increased expression of and affects the localization of ECM1 protein (PMID 38598786)
- [Sodium Chloride co-treated with the compound] results in decreased expression of and affects the localization of ECPAS protein (PMID 38598786)
- [Sodium Chloride co-treated with the compound] results in increased expression of ECPAS protein (PMID 38598786)
- [Sodium Chloride co-treated with the compound] results in increased expression of and affects the localization of EDF1 protein (PMID 38598786)
- [the compound co-treated with Furaldehyde] results in decreased expression of and affects the localization of EEA1 protein (PMID 38598786)
- [Sodium Chloride co-treated with the compound] results in decreased expression of and affects the localization of EEF1A1 protein (PMID 38598786)
- [Sodium Chloride co-treated with the compound] results in decreased expression of and affects the localization of EEF1B2 protein (PMID 38598786)
- [the compound co-treated with Furaldehyde] results in increased expression of and affects the localization of EEF1D protein (PMID 38598786)
- [Sodium Chloride co-treated with the compound] results in decreased expression of EEF1D protein (PMID 38598786)
- [Sodium Chloride co-treated with the compound] results in decreased expression of and affects the localization of EEF1G protein (PMID 38598786)
- [Furaldehyde co-treated with the compound] results in decreased expression of EEF2 protein (PMID 38598786)
- [Sodium Chloride co-treated with the compound] results in decreased expression of and affects the localization of EEF2 protein (PMID 38598786)
- [the compound co-treated with Furaldehyde] results in decreased expression of and affects the localization of EFL1 protein (PMID 38598786)
- [Sodium Chloride co-treated with the compound] results in decreased expression of and affects the localization of EFL1 protein (PMID 38598786)
- [Furaldehyde co-treated with the compound] results in decreased expression of EHD3 protein (PMID 38598786)
- [Sodium Chloride co-treated with the compound] results in increased expression of EHD4 protein (PMID 38598786)
- [Sodium Chloride co-treated with the compound] results in decreased expression of EIF1AX protein (PMID 38598786)
- [Sodium Chloride co-treated with the compound] results in decreased expression of and affects the localization of EIF2AK2 protein (PMID 38598786)
- [Sodium Chloride co-treated with the compound] results in decreased expression of and affects the localization of EIF2S1 protein (PMID 38598786)
- [Sodium Chloride co-treated with the compound] results in decreased expression of and affects the localization of EIF2S2 protein (PMID 38598786)
- [Furaldehyde co-treated with the compound] results in decreased expression of EIF3A protein (PMID 38598786)
- [the compound co-treated with Furaldehyde] results in increased expression of and affects the localization of EIF3A protein (PMID 38598786)
- [Sodium Chloride co-treated with the compound] results in decreased expression of and affects the localization of EIF3A protein (PMID 38598786)
- [Furaldehyde co-treated with the compound] results in decreased expression of EIF3CL protein (PMID 38598786)
- [the compound co-treated with Furaldehyde] results in increased expression of and affects the localization of EIF3CL protein (PMID 38598786)
- [Sodium Chloride co-treated with the compound] results in decreased expression of and affects the localization of EIF3CL protein (PMID 38598786)
- [Furaldehyde co-treated with the compound] results in decreased expression of EIF3D protein (PMID 38598786)
- [Sodium Chloride co-treated with the compound] results in decreased expression of and affects the localization of EIF3D protein (PMID 38598786)
- [Sodium Chloride co-treated with the compound] results in decreased expression of EIF3D protein (PMID 38598786)
- [Furaldehyde co-treated with the compound] results in decreased expression of EIF3E protein (PMID 38598786)
- [the compound co-treated with Furaldehyde] results in increased expression of and affects the localization of EIF3E protein (PMID 38598786)
- [Sodium Chloride co-treated with the compound] results in decreased expression of and affects the localization of EIF3E protein (PMID 38598786)
- [the compound co-treated with Furaldehyde] results in increased expression of and affects the localization of EIF3F protein (PMID 38598786)
- [the compound co-treated with Furaldehyde] results in increased expression of and affects the localization of EIF3G protein (PMID 38598786)
- [Sodium Chloride co-treated with the compound] results in decreased expression of EIF3G protein (PMID 38598786)
- [the compound co-treated with Furaldehyde] results in increased expression of and affects the localization of EIF3I protein (PMID 38598786)
- [Furaldehyde co-treated with the compound] results in decreased expression of EIF3L protein (PMID 38598786)
- [the compound co-treated with Furaldehyde] results in increased expression of and affects the localization of EIF3L protein (PMID 38598786)
- [Sodium Chloride co-treated with the compound] results in increased expression of and affects the localization of EIF3L protein (PMID 38598786)
- [the compound co-treated with Furaldehyde] results in decreased expression of and affects the localization of EIF4A3 protein (PMID 38598786)
- [Sodium Chloride co-treated with the compound] results in decreased expression of and affects the localization of EIF4A3 protein (PMID 38598786)
- [Sodium Chloride co-treated with the compound] results in increased expression of and affects the localization of EIF4B protein (PMID 38598786)
- [the compound co-treated with Furaldehyde] results in increased expression of and affects the localization of EIF4E protein (PMID 38598786)
- [Sodium Chloride co-treated with the compound] results in increased expression of and affects the localization of EIF4E protein (PMID 38598786)
- [Sodium Chloride co-treated with the compound] results in decreased expression of and affects the localization of EIF4G1 protein (PMID 38598786)
- [Sodium Chloride co-treated with the compound] results in increased expression of EIF4G1 protein (PMID 38598786)
- [Furaldehyde co-treated with the compound] results in decreased expression of EIF4G2 protein (PMID 38598786)
- [Sodium Chloride co-treated with the compound] results in decreased expression of EIF4H protein (PMID 38598786)
- [Sodium Chloride co-treated with the compound] results in increased expression of and affects the localization of EIF4H protein (PMID 38598786)
- [Furaldehyde co-treated with the compound] results in decreased expression of EIF5 protein (PMID 38598786)
- [Sodium Chloride co-treated with the compound] results in decreased expression of and affects the localization of EIF5 protein (PMID 38598786)
- [Sodium Chloride co-treated with the compound] results in decreased expression of EIF5 protein (PMID 38598786)
- [Sodium Chloride co-treated with the compound] results in decreased expression of and affects the localization of EIF5A protein (PMID 38598786)
- [Sodium Chloride co-treated with the compound] results in decreased expression of EIF5A protein (PMID 38598786)
- [Sodium Chloride co-treated with the compound] results in decreased expression of and affects the localization of EIF5B protein (PMID 38598786)
- [Sodium Chloride co-treated with the compound] results in decreased expression of and affects the localization of EIF6 protein (PMID 38598786)
- [Sodium Chloride co-treated with the compound] results in decreased expression of ELOB protein (PMID 38598786)

Compound: pyrogallol 1,3-dimethyl ether (MeSH C010120)
